MNXR202935: reaction in the MetaNetX namespace

Reaction: phosphoethanolamine + H(+) + 1,2-di-(9Z-octadecenoyl)-sn-glycerol = 1,2-di-(9Z-octadecenoyl)-sn-glycero-3-phosphoethanolamine + H2O
Mass and charge balanced.
Compounds:
- phosphoethanolamine (MNXM187; chebi:58190), C2H7NO4P, charge -1, SMILES [NH3+]CCOP(=O)([O-])[O-]
- H(+) (MNXM1; mnx:PROTON), H, charge 1, SMILES [H+]
- 1,2-di-(9Z-octadecenoyl)-sn-glycerol (MNXM741599; chebi:52333), C39H72O5, charge 0, SMILES CCCCCCCC/C=C\CCCCCCCC(=O)OC[C@H](CO)OC(=O)CCCCCCC/C=C\CCCCCCCC
- 1,2-di-(9Z-octadecenoyl)-sn-glycero-3-phosphoethanolamine (MNXM737425; chebi:74986), C41H78NO8P, charge 0, SMILES CCCCCCCC/C=C\CCCCCCCC(=O)OC[C@H](COP(=O)([O-])OCC[NH3+])OC(=O)CCCCCCC/C=C\CCCCCCCC
- H2O (WATER; mnx:WATER), H2O, charge 0, SMILES [H]O[H]

The same reaction in each source database:
- Rhea 78955: 1,2-di-(9Z-octadecenoyl)-sn-glycero-3-phosphoethanolamine + H2O = phosphoethanolamine + 1,2-di-(9Z-octadecenoyl)-sn-glycerol + H(+)
